Reaction: H2O + Oxidized dithiothreitol + Phylloquinone <-> 1,4-Dithiothreitol + Vitamin K epoxide (SABIO-RK)